TLR5: pathway-derived functional interactions
Reactome functional interaction network. Organism: Homo sapiens.

- TLR5 is functionally linked, without direction, to [same complex, shared input] IRAK1, IRAK2, IRAK4, MYD88, TRAF6.